MNXR179730: galactoside 2-alpha-L-fucosyltransferase / xyloglucan alpha-(1,2)-fucosyltransferase (FUT1) (FT1)

Reaction: GDP + Type II B antigen = GDP-L-fucose + nLc5Cer
Not balanced or not checked.
EC numbers: 2.4.1.-

The same reaction in each source database:
- ModelSEED rxn31294 (galactoside 2-alpha-L-fucosyltransferase / xyloglucan alpha-(1,2)-fucosyltransferase (FUT1) (FT1); R_R06027_c): GDP-L-fucose + nLc5Cer = GDP + Type II B antigen
